SEED subsystem: Ribitol, Xylitol, Arabitol, Mannitol and Sorbitol utilization

Functional roles, each with the reactions it catalyses.

Multiple polyol-specific dehydrogenase (EC 1.1.1.-)
  rxn00629: NAD + D-Mannitol <=> NADH + H+ + D-Fructose
Fructokinase (EC 2.7.1.4)
  rxn00547: ATP + D-Fructose <=> ADP + H+ + D-fructose-6-phosphate
Ribitol 2-dehydrogenase (EC 1.1.1.56)
  rxn01383: NAD + Ribitol <=> NADH + H+ + D-Ribulose
D-ribulokinase (EC 2.7.1.47)
  rxn01114: ATP + D-Ribulose <=> ADP + H+ + D-Ribulose5-phosphate
Xylitol dehydrogenase (EC 1.1.1.9)
  rxn01385: NAD + Xylitol <=> NADH + H+ + D-Lyxulose
Xylulose kinase (EC 2.7.1.17)
  rxn01199: ATP + D-Lyxulose <=> ADP + H+ + D-Xylulose5-phosphate
D-arabinitol 4-dehydrogenase (EC 1.1.1.11)
  rxn03883: NAD + D-Lyxitol <=> NADH + H+ + D-Lyxulose
Sorbitol dehydrogenase (EC 1.1.1.14)
  rxn00634: NAD + Sorbitol <=> NADH + H+ + D-Fructose
Glucitol/sorbitol-specific transport protein gutA
  rxn05648: H+ [outside] + Sorbitol [outside] <=> H+ [inside] + Sorbitol [inside]
  rxn09661: D-Gulitol [outside] <=> D-Gulitol [inside]

Class: Carbohydrates > Sugar alcohols